Reaction: 1-Alkyl-sn-glycero-3-phosphoethanolamine + Organyl-acyl-glycero-phosphocholines = 1-Alkyl-sn-glycero-3-phosphocholines + Alkyl-acyl-gly-P-EtOH-amines
Not balanced or not checked.
Compounds:
- 1-Alkyl-sn-glycero-3-phosphoethanolamine (MNXM1108124; seedM:cpd12555), C5H13NO6P*, charge 0, SMILES [*]OC[C@@H](O)COP(=O)([O-])OCC[NH3+]
- Organyl-acyl-glycero-phosphocholines (MNXM731269; seedM:cpd27728), C10H20NO7P*2, charge 0, SMILES [*]COC[C@H](COP(=O)([O-])OCC[N+](C)(C)C)OC([*])=O
- 1-Alkyl-sn-glycero-3-phosphocholines (MNXM343311; seedM:cpd21771), C9H21NO6P*, charge 0, SMILES [*]COC[C@@H](O)COP(=O)([O-])OCC[N+](C)(C)C
- Alkyl-acyl-gly-P-EtOH-amines (MNXM491191; seedM:cpd22341), C7H14NO7P*2, charge 0, SMILES [*]COC[C@H](COP(=O)([O-])OCC[NH3+])OC([*])=O

The same reaction in each source database:
- ModelSEED: 1-Alkyl-sn-glycero-3-phosphoethanolamine + Organyl-acyl-glycero-phosphocholines = 1-Alkyl-sn-glycero-3-phosphocholines + Alkyl-acyl-gly-P-EtOH-amines

Names: glycerophospholipid acyltransferase (CoA-dependent); 1-organyl-2-acyl-sn-glycero-3-phosphocholine:1-organyl-2-lyso-sn-glycero-3-phosphoethanolamine acyltransferase (CoA-dependent); 2.3.1.148-RXN.c
EC numbers: 2.3.1.148 (glycerophospholipid acyltransferase (CoA-dependent))
Source identifiers: ModelSEED rxn17459
MetaNetX MNXR174033
